L-lysine biosynthesis via DAP pathway in Verminephrobacter eiseniae (strain EF01-2)

Class: Amino-acid biosynthesis

Sub-pathway: LL-2,6-diaminopimelate from (S)-tetrahydrodipicolinate (succinylase route)
Step 3 of 3: Succinyl-diaminopimelate desuccinylase, gene dapE (Veis_0277), UniProt A1WEL1, EC 3.5.1.18
  N-succinyl-(2S,6S)-2,6-diaminopimelate + H2O = (2S,6S)-2,6-diaminopimelate + succinate [RHEA:22608]
  Cofactors: Zn(2+), Co(2+)
  Evidence for the pathway: by sequence model
